Candidate Homo sapiens genes, from OCR of the figure and alias matching: TGFBI, PDC, CD4

Caption: Immunopathogenesis of SS. The development of SS in genetically predisposed individuals appears to be triggered by external stimuli (e.g., viral infections) that cause cellular apoptosis in the salivary glands, resulting in a massive release of antigens, including NIS, that are scavenged by the pDCs. The pDCs activate the cDCs, which present the antigens and activate naïve CD4+ and CD8+ T cells. The latter are responsible for direct cellular damage via the apoptotic pathway. CD4+ T cells may instead differentiate into Th1, Th2, Th17, Tfh and Treg cells. The B cells act as APCs by capturing the autoantigens released after apoptosis of the salivary gland epithelial cells, presenting them to the Tfh cells and differentiating into plasma cells that produce autoantibodies. Treg cells produce TGF-β1, which polarizes macrophages from a pro-inflammatory phenotype (M1) to an anti-inflammatory phenotype (M2) and stimulates fibrosis. Abbreviations: APC, antigen-presenting cell; BAFF, B-cell activating factor; CD, cluster of differentiation; cDC, classical dendritic cell; IFN, interferon; IL, interleukin; M-CSF, macrophage colony-stimulating factor; NIS, sodium-iodine symporter; pDC, plasmacytoid dendritic cell; Tfh, T follicular helper cell; TGF-β1, transforming growth factor-β1; Th, T helper cell; Treg, T regulatory cell. Created with BioRender.com
Paper: Predicted T-Cell and B-Cell Epitopes of NIS: Where Do Sjögren’s Syndrome and Hashimoto’s Thyroiditis Converge?. Rossella Talotta, et al. Int J Mol Sci. 2026 Jan;27(1). PMC12785876, F3
Pathway figure: Immunopathogenesis of SS
